Pathway figure: Activation of inflammatory mediators in pancreatic Beta-cells in type 1 diabetes
Paper: How Does Type 1 Diabetes Develop?. Mark A. Atkinson, et al. Diabetes. 2011 May;60(5):1370-1379. PMC3292309, F3
Automatic matches of the figure's words to Homo sapiens gene names (unchecked): IL18, TRADD, MYD88, TRAF2, STAT1

Caption: Activation of inflammatory mediators in pancreatic β-cells in type 1 diabetes. Tumor necrosis factor-α (TNF-α), IL-1β, and interferon-γ (IFN-γ) are the most likely cytokines acting in synergy during inflammation of pancreatic β-cells, leading to the activation of a final common pathway, such as nuclear factor-κB (NF-κB) and, ultimately, to β-cell destruction. NF-κB can be activated by a variety of stimuli, including TNF-α, IL-1, receptor for advanced glycation end products (RAGE), and Toll-like receptors (TLRs). IL-1β is an inflammatory cytokine that plays a major role in immune-mediated β-cell destruction. Interestingly, in patients with type 2 diabetes, the IL-1 pathway blockade with an IL-1 receptor antagonist (Anakinra) improved glycemic control and β-cell secretory function and resulted in a significant reduction marker of systemic inflammation, namely, C-reactive protein and IL-6 (). A recent clinical study indicated that the blockade of the IL-1β pathway in type 1 diabetes resulted in the reduced ability of mononuclear cells to traffic to sites of inflammation (). The latter observations provide evidence for a possible mechanistic link between type 1 and type 2 diabetes, and additional studies are necessary to unravel the common inflammatory pathways involved in the pathologic etiology of these two diseases. Compelling evidence indicates that cytokines influence the expression of inducible NO synthase (iNOS) leading to NO production. IL-1β and IFNγ, by NO synthesis, were reported to markedly decrease sarco(endo)plasmic reticulum Ca2+ ATPase 2b (SERCA2b) protein expression, deplete Ca2+ stores, and activate ER stress pathway, which is a potential contributing mechanism to β-cell death. Furthermore, cytokine-induced (IL-1β + IFN-γ) apoptosis of INS-1 cells appears to depend on NO production, as demonstrated by the use of the NO dioxygenase blocker NG-methyl-l-arginine. NO also contributes to cytokine-induced apoptosis through potentiation of Jun NH2-terminal kinase (JNK) activity and suppression of Akt/protein kinase B. Although whether oxidative stress plays a key role in the pathogenesis of type 1 diabetes is still being discussed, a reduced antioxidant capacity has been demonstrated in patients with type 1 diabetes compared with healthy control subjects. To summarize the cytokine signaling, TNF-α signals through trimerized p60 receptors that interact with the TNF receptor type 1–associated death domain protein (TRADD). Fas-associated protein with death domain (FADD) is then recruited by TRADD, thus allowing binding of receptor-interacting protein (RIP) and TNF receptor–associated factor 2 (TRAF2) to the receptor complex. TRAF2 activates NF-κB through NF-κB–inducing kinase (NIK)–inhibitor of κB kinase (IKK) and activates the JNK/p38 pathways. TNF-α is an inflammatory cytokine that appears to be associated with a number of autoimmune disorders, including type 1 diabetes. TNF-α may activate intraislet resident macrophages, resulting in the release of IL-1β, which generates iNOS expression and the overproduction of NO in β-cells. Alterations in the number and function of CD4+CD25+ T-cells may be an additional mechanism by which TNF-α may cause type 1 diabetes in NOD mice. The role of RAGE mediated by NF-κB has not been entirely elucidated, although RAGE may be an important intermediary in causing monocyte production of inflammatory mediators such as TNF-α. It is possible that increased expression of RAGE in response to hyperglycemia may lead to activation of innate and even adaptive immune responses and enhance β-cell destruction. After IL-1β binding to IL-1βR1, MyD88 is recruited to the receptor complex. MyD88 interacts with IL-1 receptor–associated kinase (IRAK), allowing the binding of TRAF6 to IRAK. TRAF6 causes activation of mitogen-activated protein kinase/stress-activated protein kinase and activation of the NF-κB pathway by transforming growth factor-β–activated kinase 1 (TAK1)–mediated activation of IKK. IL-1β also stimulates activation of protein kinase C-δ (PKC-δ), possibly through phospholipase C generation of diacylglycerol. ERK, extracellular signal–regulated kinase; Jak, Janus kinase; STAT1, signal transducer and activator of transcription-1.
